Causal activity model. Organism: Danio rerio.

1. activity of dpy19l1l [PMID 41740547]
   is causally upstream of or within notochord morphogenesis [PMID 41740547]

Gene products: dpy19l1l

Model: Notochord morphogenesis enabled by dpy19l1l Drer